A biosynthetic gene cluster
Organism: Amycolatopsis jejuensis (NCBI taxon 330084)
Biosynthetic class: NRPS, Type I; PKS
Locus: BK010851.1
Annotation: completeness unknown, quality questionable.

Genes, in cluster order
detF (DAC80524.1; 1260 aa, + strand): peptide synthetase. predicted role: biosynthetic; domain order Condensation_LCL - AMP-binding - PCP - Thioesterase
detG (DAC80525.1; 2788 aa, + strand): malonyl CoA-acyl carrier protein transacylase. predicted role: biosynthetic; domain order AMP-binding - PCP - Condensation_LCL - AMP-binding - PCP - PKS_KS(Hybrid-KS) - PKS_KR - PP-binding - Thioesterase; EC 2.3.1.39
detH (DAC80526.1; 290 aa, + strand): alpha-ketoglutarate-dependent taurine dioxygenase. predicted role: biosynthetic, additional; domain order TauD; EC 1.14.11.17
DAC80527.1 (406 aa, + strand): putative cytochrome P450 hydroxylase. predicted role: biosynthetic, additional; domains p450

References: doi:10.1101/445270, doi:10.1038/s41589-019-0400-9

This cluster makes detoxin P1, detoxin P2, detoxin P3 (MIBiG BGC0001841).

Compounds
detoxin P1: C26H39N3O7, 505.2788 Da; class Depsipeptide; SMILES O=C(CC(C)C)N[C@H](C(O[C@@H](CC(O)=O)[C@]1([H])CCCN1C([C@@H](N)C(C)C)=O)=O)CC2=CC=C(O)C=C2; structure evidence: MS/MS [doi:10.1101/445270, doi:10.1038/s41589-019-0400-9]
detoxin P2: C26H39N3O7, 505.2788 Da; class Depsipeptide; SMILES O=C(CC(C)C)N[C@H](C(O[C@@H](CC(O)=O)[C@]1([H])CCCN1C([C@@H](N)C(C)CO)=O)=O)CC2=CC=CC=C2; structure evidence: MS/MS [doi:10.1101/445270, doi:10.1038/s41589-019-0400-9]
detoxin P3: C26H39N3O6, 489.2839 Da; class Depsipeptide; SMILES O=C(CC(C)C)N[C@H](C(O[C@@H](CC(O)=O)[C@]1([H])CCCN1C([C@@H](N)C(C)C)=O)=O)CC2=CC=CC=C2; structure evidence: MS/MS [doi:10.1101/445270, doi:10.1038/s41589-019-0400-9]